Complex: ced-9-ced-4 complex
Organism: Caenorhabditis elegans
Complex Portal accession: CPX-399

Complex plays a major role in programmed cell death (apoptosis), by causing the sequestration and inhibition of ced-4. egl-1 binds to and directly inhibits the activity of ced-9, releasing the cell death activator ced-4 from the ced-9-ced-4 complex and allowing ced-4 to activate the cell-killing caspase ced-3.

Properties: The complex has been speculated to be either a heterotrimer or heterotetramer. With a 2:1 stoichiometry, the complex contains two molecules of ced-4 and one molecule of ced-9 and has a molecular mass of 150 kDa. As a 2:2 heterotetramer the complex has a molar mass of 175 kDa.

Gene Ontology: positive regulation of apoptotic process (GO:0043065); mitochondrion (GO:0005739)

Components:
ced-4 (Cell death protein 4, UniProt P30429)
ced-9 (Apoptosis regulator ced-9, UniProt P41958)

PDB structures: 2a5y
Evidence: physical interaction evidence used in manual assertion (ECO:0000353); intact:EBI-496086
References: PMID 15383288, PMID 10846174, PMID 16167070, PMID 16208361